Curated chemical-gene interactions, Comparative Toxicogenomics Database
Organism: Rattus norvegicus

The compound results in increased expression of protein:
- Npy (PMID 23038630)

Interactions in context:
- [bisphenol A co-treated with the compound] affects the expression of ALDH1B1 mRNA (PMID 28487351)
- [bisphenol A co-treated with the compound] affects the expression of ASTL mRNA (PMID 28487351)
- [bisphenol A co-treated with the compound] affects the expression of CALCB mRNA (PMID 28487351)
- [bisphenol A co-treated with the compound] affects the expression of CAR7 mRNA (PMID 28487351)
- [bisphenol A co-treated with the compound] affects the methylation of CAR7 promoter (PMID 28487351)
- [bisphenol A co-treated with the compound] affects the expression of CBY2 mRNA (PMID 28487351)
- [bisphenol A co-treated with the compound] affects the expression of CCR9 mRNA (PMID 28487351)
- [bisphenol A co-treated with the compound] affects the expression of CPLX4 mRNA (PMID 28487351)
- [the compound co-treated with Dietary Fats] results in increased expression of CPT1A mRNA (PMID 24450870)
- [the compound co-treated with Dietary Fats] results in increased expression of FGF21 mRNA (PMID 24450870)
- the compound inhibits the reaction [Dietary Fats results in decreased expression of INSR mRNA] (PMID 24450870)
- [bisphenol A co-treated with the compound] affects the expression of KCNV2 mRNA (PMID 28487351)
- [bisphenol A co-treated with the compound] affects the methylation of KCNV2 promoter (PMID 28487351)
- [bisphenol A co-treated with the compound] affects the expression of MAGEE2 mRNA (PMID 28487351)
- [bisphenol A co-treated with the compound] affects the expression of MSL3L2 mRNA (PMID 28487351)
- [bisphenol A co-treated with the compound] affects the expression of OR4F14D mRNA (PMID 28487351)
- [bisphenol A co-treated with the compound] affects the expression of OR4F14E mRNA (PMID 28487351)
- [bisphenol A co-treated with the compound] affects the expression of OR4K35 mRNA (PMID 28487351)
- [bisphenol A co-treated with the compound] affects the expression of OR51F2 mRNA (PMID 28487351)
- [bisphenol A co-treated with the compound] affects the expression of OR6C3 mRNA (PMID 28487351)
- [bisphenol A co-treated with the compound] affects the expression of OR6D14 mRNA (PMID 28487351)
- [bisphenol A co-treated with the compound] affects the expression of OR8C10B mRNA (PMID 28487351)
- [the compound co-treated with Dietary Fats] results in increased expression of POMC mRNA (PMID 23038630)
- the compound inhibits the reaction [Dietary Fats results in decreased expression of SCD1 mRNA] (PMID 24450870)
- [bisphenol A co-treated with the compound] affects the expression of TENT5D mRNA (PMID 28487351)
- [bisphenol A co-treated with the compound] affects the expression of TUBA3A mRNA (PMID 28487351)

Effects on cell and tissue processes:
- the compound affects feeding behavior (PMID 23038630)
- [bisphenol A co-treated with the compound] results in increased mammary duct terminal end bud growth, in Breast (PMID 28487351)
- the compound results in increased positive regulation of adipose tissue development, in Subcutaneous Fat (PMID 24450870)
- the compound results in increased positive regulation of adipose tissue development, in Intra-Abdominal Fat (PMID 24450870)
- the compound results in increased positive regulation of eating behavior (PMID 23038630)
- the compound results in decreased positive regulation of multicellular organism growth (PMID 23038630)

Compound: Butter (MeSH D002079)
